GLP1R (Homo sapiens): relations recorded in Comparative Toxicogenomics Database
This database curates links between chemicals and genes. Its gene-to-gene pairs are inferred by rule, often only because both genes are linked to the same chemical, so the cited papers may not show a direct effect.

GLP1R catalyses a step that precedes the step catalysed by CGA [PMID 23071612, 25191754]; CGB3 [PMID 19541795, 25191754]; CGB5 [PMID 19541795, 25191754]; CGB8 [PMID 19541795, 25191754]; LHB [PMID 23071612, 25191754].
GLP1R changes the state of CARM1 [PMID 20360387, 25191754]; DISC1 [PMID 16293762, 25191754]; ESR1 [PMID 20360387, 25191754]; HRH2 [PMID 25191754]; INHBA [PMID 20074812, 25191754]; PDE4B [PMID 16293762, 25191754]; PRL [PMID 20074812, 25191754]; PTK2 [PMID 12826277, 25191754]; RAP1B [PMID 21693435, 25191754]; TFF1 [PMID 20360387, 25191754].
GLP1R controls production of 3',5'-cyclic AMP [PMID 25191754].
GLP1R has its state changed by ADCYAP1 [PMID 7733904, 25191754]; ADIPOQ [PMID 18931039, 25191754]; ADRB1 [PMID 11562432, 12761341, 14502278, 14730417, 15060759, 17200720 and 3 more]; ADRB2 [PMID 10516654, 10952688, 11562432, 12920204, 14730417, 16036225 and 7 more]; ADRB3 [PMID 10952688, 14730417, 25191754]; AVP [PMID 20683494, 25191754]; AVPR2 [PMID 20683494, 25191754, 33638691]; CALCA [PMID 15297469, 17295025, 18463244, 25191754]; CGA [PMID 20378682, 21642635, 23071612, 25191754, 31132478, 33638691]; CGB3 [PMID 20667998, 22461451, 23347875, 25191754]; CGB5 [PMID 20667998, 22461451, 23347875, 25191754]; CGB8 [PMID 20667998, 22461451, 23347875, 25191754]; CNR1 [PMID 10422789, 11730719, 17953657, 25191754, 27429655]; CNR2 [PMID 17558435, 25191754, 27429655]; CRH [PMID 20702571, 25191754]; CRHR1 [PMID 20702571, 25191754]; DRD1 [PMID 25191754]; DRD2 [PMID 17958328, 25191754]; ESR1 [PMID 19766106, 25191754]; ESR2 [PMID 19766106, 25191754]; FSHB [PMID 18535249, 25191754]; FSHR [PMID 25191754]; GCG [PMID 25191754]; GHRH [PMID 22308467, 25191754]; GIP [PMID 25191754].
GLP1R has its state changed by GIPR [PMID 25191754]; GNAL [PMID 15598656, 25191754]; GNAS [PMID 11895442, 15598656, 25191754]; GPBAR1 [PMID 17963371, 25191754]; HCAR2 [PMID 17124637, 20655299, 25191754]; HCAR3 [PMID 19237584, 25191754]; HRH1 [PMID 2419744, 25191754]; HRH2 [PMID 9187264, 9681472, 12065605, 25191754]; HTR1A [PMID 11356925, 20580787, 25191754]; HTR1B [PMID 11134654, 25191754]; HTR7 [PMID 10720076, 14578406, 19509219, 25191754]; IL1B [PMID 8904084, 17709599, 25191754]; IL4 [PMID 12230500, 25191754]; LEP [PMID 11342529, 25191754]; LHB [PMID 6430271, 23071612, 25191754, 33638691]; LHCGR [PMID 25191754]; PDE4B [PMID 25191754]; PEBP1 [PMID 25191754, 26670611]; PTGER2 [PMID 25191754]; PTGER4 [PMID 25191754]; PTHLH [PMID 10600786, 25191754]; SLC6A2 [PMID 17234900, 25191754]; SLC6A3 [PMID 15764732, 17234900, 25191754]; SLC6A4 [PMID 17234900, 25191754]; SST [PMID 22056254, 25191754].
GLP1R has its state changed by SSTR2 [PMID 22056254, 25191754]; TAAR1 [PMID 25191754]; TSHB [PMID 21072367, 21123444, 25191754]; TSHR [PMID 21123444, 25191754]; VIP [PMID 7733904, 25191754]; VIPR2 [PMID 7733904, 25191754]; WNT5A [PMID 20685861, 25191754].
GLP1R is affected by 3',5'-cyclic AMP [PMID 25191754]; all-trans-retinoic acid [PMID 33167477]; atrazine [PMID 22378314]; benzo[a]pyrene [PMID 21569818, 27901495, 30453624]; bisphenol A [PMID 31601247]; cadmium atom [PMID 35301059]; ethylparaben [PMID 37690743]; exendin-4; liraglutide [PMID 35985417]; methotrexate [PMID 24449571]; triclosan [PMID 30510588].
GLP1R is in a complex with ARRB2; GCG; GRK2.